Target: ATP5MK
Organism: Homo sapiens
Identifier: Q96IX5
Protein name: ATP synthase F(0) complex subunit k, mitochondrial

Regulation collected from pathway and interaction resources:
1. E2F4 (Transcription factor E2F4) regulates transcription of ATP5MK [HTRIdb; PMID 17531812]
2. Binding partners, no direction known: UBQLN4 [HPRD, SPIKE; PMID 16713569]

Intercellular roles and location: intracellular, transmembrane, transmembrane predicted